Snx18 (MGI:MGI:2137642)
Organism: Mus musculus
Type: Gene Ontology causal activity model

Annotated activities:
- Snx18 has phosphatidylinositol binding [direct assay: PMID 21339182]
- Snx18 has protein binding; input Wasl [physical interaction: PMID 21339182]
Other statements:
- Snx18 (located in growth cone (part of motor neuron)) [direct assay: PMID 21339182]
- Snx18 (located in neuronal cell body (part of motor neuron)) [direct assay: PMID 21339182]